MNXR164929: reaction in the MetaNetX namespace

Reaction: H(+) (MNXM1) + NADPH (MNXM738702) + tomatid-4-en-3-one (MNXM819448) = NADP(+) (MNXM5) + tomatid-3-one (MNXM819447)
Mass and charge balanced.

The same reaction in each source database:
- MetaCyc RXN-20583: tomatid-3-one + NADP+ <= tomatid-4-en-3-one + NADPH + H+
